cacng2a (ZFIN:ZDB-GENE-040426-1401)
Organism: Danio rerio
Type: Gene Ontology causal activity model

Annotated activities:
- cacng2a acts causally upstream of or within AMPA selective glutamate receptor signaling pathway [PMID 26178704]